Pathway figure: CXCR4, a marker of migrating cancer stem cells
Paper: Pancreatic cancer stem cell markers and exosomes - the incentive push. Sarah Heiler, et al. World J Gastroenterol. 2016 Jul 14;22(26):5971-6007. PMC4948278, F4
Automatic matches of the figure's words to Homo sapiens gene names (unchecked): CD44, TSPAN8, CXCR4, SRC, BAD, CRK

Caption: CXCR4, a marker of migrating cancer stem cells. CXCR4 becomes activated by SDF1 binding, which in concert with CD44, integrins and HSP initiates several signaling cascades that promote directed motility. CXCR4 also activates the PI3K/Akt pathway promoting antiapoptotic protein activation and prosurvival gene transcription. Activated CXCR4 becomes recruited into GEM, where in Pa-CSC the association with Tspan8 supports internalization. CXCR4 is recovered in TEX. In Pa-CSC CXCR4 cooperates with CD44(v6), laminin binding integrins and Tspan8 in TEM and is recruited into TEX. CSC: Cancer stem cells; GEM: Glycolipid-enriched microdomains; NFκB: Nuclear factor κB; TEX: Tumor exosomes; HSP: Heat shock protein; PLC: Phospholipase C; PKC: Phophokinase C; PI3K: Phosphatidylinositol-4,5-bophosphate 3 kinase; MAPK: Mitogen-activazed protein kinase; SDF1: Stroma-derived factor 1.
